# Tshr
Organism: Mus musculus
Protein name: Thyrotropin receptor

Ligands in cell-cell communication lists:
- Cga (Glycoprotein hormones alpha chain): listed by Baccin 2020, Cain 2020, CellChatDB v2, ConnectomeDB2025, LIANA mouse consensus, NicheNet v1, OmniPath ligrecextra, Skelly 2018; TSH signalling; secreted signaling; KEGG: mmu04080; inferred from the human pair; stimulation; secreted ligand; curators' verdict: not expressed; PMID 7919997, 35940205, 12045258, 35940204, 15571461, 20181794
- Fn1 (Fibronectin): listed by Baccin 2020, Cain 2020, ConnectomeDB2025, Ding 2016, LIANA mouse consensus, NicheNet v1, OmniPath ligrecextra, Skelly 2018; inferred from the human pair; predicted; ecm ligand; curators' verdict: not expressed; PMID 11981027
- Tshb (Thyrotropin subunit beta): listed by Baccin 2020, Cain 2020, CellChatDB v2, ConnectomeDB2025, LIANA mouse consensus, NicheNet v1, Skelly 2018, Yuzwa 2016; TSH signalling; secreted signaling; KEGG: mmu04080; inferred from the human pair; secreted ligand; curators' verdict: not expressed; PMID 15571461, 2558651
- Gpha2 (Glycoprotein hormone alpha-2): listed by Baccin 2020, Cain 2020, ConnectomeDB2025, LIANA mouse consensus, NicheNet v1, OmniPath ligrecextra, Skelly 2018; inferred from the human pair; stimulation; secreted ligand; curators' verdict: not expressed; PMID 12045258
- Calr (Calreticulin): listed by Baccin 2020, Cain 2020, LIANA mouse consensus, NicheNet v1, OmniPath ligrecextra, Skelly 2018; predicted; ecm ligand; curators' verdict: not expressed; PMID 12383251, 16189514
- Gnai2 (Guanine nucleotide-binding protein G(i) subunit alpha-2): listed by Baccin 2020, Cain 2020, LIANA mouse consensus, OmniPath ligrecextra, Skelly 2018; membrane ligand; curators' verdict: not expressed; PMID 8552586, 17891229
- Gnas (Protein ALEX): listed by Baccin 2020, Cain 2020, LIANA mouse consensus, OmniPath ligrecextra, Skelly 2018; secreted ligand; curators' verdict: not expressed; PMID 35940205, 35940204, 9525885, 17891229
- Adcyap1 (Pituitary adenylate cyclase-activating polypeptide): listed by LIANA mouse consensus, NicheNet v1, OmniPath ligrecextra; predicted; PMID 32196115
- Adm (Pro-adrenomedullin): listed by LIANA mouse consensus, NicheNet v1, OmniPath ligrecextra; predicted; PMID 32196115
- Adm2 (Protein ADM2): listed by LIANA mouse consensus, NicheNet v1, OmniPath ligrecextra; predicted; PMID 32196115
- Avp (Vasopressin-neurophysin 2-copeptin): listed by LIANA mouse consensus, NicheNet v1, OmniPath ligrecextra; predicted; PMID 32196115
- Calca (Calcitonin gene-related peptide 1): listed by LIANA mouse consensus, NicheNet v1, OmniPath ligrecextra; predicted; PMID 32196115
- Crh (Corticotropin-releasing hormone): listed by LIANA mouse consensus, NicheNet v1, OmniPath ligrecextra; predicted; PMID 32196115
- Fshb (Follitropin subunit beta): listed by LIANA mouse consensus, NicheNet v1, OmniPath ligrecextra; predicted; PMID 32196115
- Ghrh (Somatoliberin): listed by LIANA mouse consensus, NicheNet v1, OmniPath ligrecextra; predicted; PMID 32196115
- Gip (Gastric inhibitory polypeptide): listed by LIANA mouse consensus, NicheNet v1, OmniPath ligrecextra; predicted; PMID 32196115
- Iapp (Islet amyloid polypeptide): listed by LIANA mouse consensus, NicheNet v1, OmniPath ligrecextra; predicted; PMID 32196115
- Nps (Neuropeptide S): listed by LIANA mouse consensus, NicheNet v1, OmniPath ligrecextra; predicted; PMID 32196115
- Pomc (Pro-opiomelanocortin): listed by LIANA mouse consensus, NicheNet v1, OmniPath ligrecextra; predicted; PMID 32196115
- Pth (Parathyroid hormone): listed by LIANA mouse consensus, NicheNet v1, OmniPath ligrecextra; predicted; PMID 32196115
- Pth2 (Tuberoinfundibular peptide of 39 residues): listed by LIANA mouse consensus, NicheNet v1, OmniPath ligrecextra; predicted; PMID 32196115
- Rln3 (Relaxin-3): listed by LIANA mouse consensus, NicheNet v1, OmniPath ligrecextra; predicted; PMID 32196115
- Gcg (Pro-glucagon): listed by NicheNet v1, OmniPath ligrecextra; predicted; PMID 32196115
- Gphb5 (Glycoprotein hormone beta-5): listed by ConnectomeDB2025, LIANA mouse consensus; inferred from the human pair; PMID 16210345
- Insl3 (Insulin-like 3): listed by LIANA mouse consensus, NicheNet v1; predicted
- Lhb (Lutropin subunit beta): listed by LIANA mouse consensus, NicheNet v1; predicted
- Pthlh (Parathyroid hormone-related protein): listed by LIANA mouse consensus, NicheNet v1; predicted
- Sct (Secretin): listed by NicheNet v1, OmniPath ligrecextra; predicted; PMID 32196115
- Vip (VIP peptides): listed by LIANA mouse consensus, NicheNet v1; predicted
- A0A0R4J003: listed by OmniPath ligrecextra; PMID 32196115
- A2RTV8: listed by OmniPath ligrecextra; PMID 32196115
- Calcb (Calcitonin gene-related peptide 2): listed by NicheNet v1; predicted
- Cga+Tshb: listed by CellChatDB v2; TSH signalling; non-protein signaling; PMID 12045259
- E9Q4F3: listed by OmniPath ligrecextra; stimulation; PMID 15571461, 35940205, 12045258, 2558651, 35940204, 20181794
- G3X9G6: listed by OmniPath ligrecextra; PMID 32196115
- Gphb5+Gpha2: listed by CellChatDB v2; TSH signalling; non-protein signaling; PMID 12045258
- Q5RL10: listed by OmniPath ligrecextra; PMID 32196115
- Q924X4: listed by OmniPath ligrecextra; PMID 32196115
- Rln1 (Prorelaxin 1): listed by NicheNet v1; predicted